# Rugulosin
KEGG compound C16764

[Properties]
  Formula: C30H22O10
  Exact mass: 542.1213
  Mol weight: 542.49

[Classification]
  Natural toxins > Fungal toxins > Mycotoxins > Others

[Cross-references]
  CAS: 23537-16-8
  PubChem: 96023288
  ChEBI: 80712
  KNApSAcK: C00018763
  NIKKAJI: J34.118E
